Curated chemical-gene interactions, Comparative Toxicogenomics Database
Organism: Mus musculus

Effects on cell and tissue processes:
- the compound results in increased glycogen catabolic process, in Cerebral Cortex (PMID 3018195)

Compound: N(6)-cyclohexyladenosine (MeSH C027513)
